Curated chemical-gene interactions, Comparative Toxicogenomics Database
Organism: Bos taurus

Interactions in context:
- CYP3A4 protein affects the metabolism of the compound (PMID 14508638)

Compound: benzyloxyresorufin (MeSH C057754)
